Lipopolysaccharide biosynthesis in Nitratidesulfovibrio vulgaris (strain DSM 19637 / Miyazaki F) (Desulfovibrio vulgaris)

Class: Bacterial outer membrane biogenesis

Member: 3-deoxy-manno-octulosonate cytidylyltransferase, gene kdsB (DvMF_2371), UniProt B8DIL4, EC 2.7.7.38
  3-deoxy-alpha-D-manno-oct-2-ulosonate + CTP = CMP-3-deoxy-beta-D-manno-octulosonate + diphosphate [RHEA:23448]
  Location: Cytoplasm
  Evidence for the pathway: by sequence model
